# Adenylate cyclase type 2 (gene ADCY2, UniProt Q08462, HMDBP00921, locus 5p15.3); also called ATP pyrophosphate-lyase 2, Adenylate cyclase type II, Adenylyl cyclase 2

Organism: Homo sapiens
EC: 4.6.1.1
Location: Membrane; Multi-pass membrane protein
General function: Involved in phosphorus-oxygen lyase activity
Specific function: This is a membrane-bound, calmodulin-insensitive adenylyl cyclase.
Domains: DUF1053 (PF06327), Guanylate_cyc (PF00211)

## Reactions
reaction R00089 (experimental data)
reaction R00434 (experimental data)

## Pathways
Bile secretion (map04976); Calcium signaling pathway (map04020); Chemokine signaling pathway (map04062); Cholinergic synapse (map04725); Circadian entrainment (map04713); Corticotropin Activation of Cortisol Production (SMP00310); Dilated cardiomyopathy (map05414); Dopamine Activation of Neurological Reward System (SMP00308); Excitatory Neural Signalling Through 5-HTR 4 and Serotonin (SMP00309); Excitatory Neural Signalling Through 5-HTR 6 and Serotonin (SMP00312); Excitatory Neural Signalling Through 5-HTR 7 and Serotonin (SMP00311); GABAergic synapse (map04727); Gap junction (map04540); Gastric acid secretion (map04971); Glutamatergic synapse (map04724); GnRH signaling pathway (map04912); Human T-cell leukemia virus 1 infection (map05166); Insulin secretion (map04911); Intracellular Signalling Through Adenosine Receptor A2a and Adenosine (SMP00320); Intracellular Signalling Through Adenosine Receptor A2b and Adenosine (SMP00321); Intracellular Signalling Through FSH Receptor and Follicle Stimulating Hormone (SMP00333); Intracellular Signalling Through Histamine H2 Receptor and Histamine (SMP00335); Intracellular Signalling Through LHCGR Receptor and Luteinizing Hormone/Choriogonadotropin (SMP00338); Intracellular Signalling Through PGD2 receptor and Prostaglandin D2 (SMP00343); Intracellular Signalling Through Prostacyclin Receptor and Prostacyclin (SMP00354); Melanogenesis (map04916); Morphine addiction (map05032); Oocyte meiosis (map04114); Pancreatic secretion (map04972); Progesterone-mediated oocyte maturation (map04914); Purine metabolism (map00230); Retrograde endocannabinoid signaling (map04723); Salivary secretion (map04970); Vascular smooth muscle contraction (map04270); Vasopressin Regulation of Water Homeostasis (SMP00322)

## Associated metabolites
Calcium; Magnesium; Cyclic AMP; Pyruvic acid; Pyrophosphate; Adenosine triphosphate; NAD; Guanosine triphosphate; Cyclic GMP; NADH; Phosphate

## Gene Ontology
Biological process: energy reserve metabolic process; transmembrane transport; activation of phospholipase C activity; activation of protein kinase A activity; adenylate cyclase-activating G-protein coupled receptor signaling pathway; adenylate cyclase-inhibiting G-protein coupled receptor signaling pathway; cellular response to glucagon stimulus; epidermal growth factor receptor signaling pathway; fibroblast growth factor receptor signaling pathway; intracellular signal transduction; nerve growth factor receptor signaling pathway; synaptic transmission; water transport
Cellular component: integral to membrane; cytoplasm; plasma membrane; membrane raft; dendrite; protein complex
Component: cell part; membrane part; intrinsic to membrane; integral to membrane
Function: catalytic activity; lyase activity; cyclase activity; adenylate cyclase activity; phosphorus-oxygen lyase activity
Molecular function: metal ion binding; ATP binding; calcium- and calmodulin-responsive adenylate cyclase activity; adenylate cyclase activity; adenylate cyclase binding; protein heterodimerization activity
Process: metabolic process; nitrogen compound metabolic process; cellular nitrogen compound metabolic process; nucleobase, nucleoside, nucleotide and nucleic acid metabolic process; nucleobase, nucleoside and nucleotide metabolic process; nucleoside phosphate metabolic process; nucleotide metabolic process; intracellular signaling pathway; signaling; signaling pathway; nucleoside monophosphate metabolic process; nucleoside monophosphate biosynthetic process; cyclic nucleotide biosynthetic process

## References
PMID 15489334, PMID 8476432, PMID 10470851, PMID 1427768